L-threonine biosynthesis in Salmonella arizonae (strain ATCC BAA-731 / CDC346-86 / RSK2980)

Class: Amino-acid biosynthesis

Sub-pathway: L-threonine from L-aspartate
Step 4 of 5: Homoserine kinase, gene thrB (SARI_02989), UniProt A9MR86, EC 2.7.1.39
  L-homoserine + ATP = O-phospho-L-homoserine + ADP + H(+) [RHEA:13985]
  Location: Cytoplasm
  Evidence for the pathway: by sequence model
